Pathway: CTP biosynthesis via de novo pathway
Organism: Nitratidesulfovibrio vulgaris (strain DSM 19637 / Miyazaki F) (Desulfovibrio vulgaris)

Class: Pyrimidine metabolism

Sub-pathway: CTP from UDP
Step 2 of 2: CTP synthase, gene pyrG (DvMF_0433), UniProt B8DJR8, EC 6.3.4.2
  UTP + L-glutamine + ATP + H2O = CTP + L-glutamate + ADP + phosphate + 2 H(+) [RHEA:26426]
  L-glutamine + H2O = L-glutamate + NH4(+) [RHEA:15889]
  UTP + NH4(+) + ATP = CTP + ADP + phosphate + 2 H(+) [RHEA:16597]
  Regulation: Allosterically activated by GTP, when glutamine is the substrate; GTP has no effect on the reaction when ammonia is the substrate. The allosteric effector GTP functions by stabilizing the protein conformation that binds the tetrahedral intermediate(s) formed during glutamine hydrolysis. Inhibited by the product CTP, via allosteric rather than competitive inhibition.
  Function: Catalyzes the ATP-dependent amination of UTP to CTP with either L-glutamine or ammonia as the source of nitrogen. Regulates intracellular CTP levels through interactions with the four ribonucleotide triphosphates.
  Evidence for the pathway: by sequence model
